a (3R)-3-hydroxy-6-methylheptanoyl-[acp] (cpd48472) in ModelSEED biochemistry

formula C22H40N3O10PR2S, charge 0; SMILES *[NH2+][C@@H](COP(=O)([O-])OCC(C)(C)[C@@H](O)C(=O)NCCC(=O)NCCSC(=O)C[C@H](O)CCC(C)C)C(*)=O

Synonyms: a (3R)-3-hydroxy-6-methylheptanoyl-[acyl-carrier-protein]

MetaCyc 3-Hydroxy-6-Methylheptanoyl-ACPs

Consumed in:
- NADP + a (3R)-3-hydroxy-6-methylheptanoyl-[acp] <=> NADPH + H+ + a 6-methyl-3-oxoheptanoyl-[acp] (rxn57506)
- a (3R)-3-hydroxy-6-methylheptanoyl-[acp] <=> H2O + a (2E)-6-methylhept-2-enoyl-[acp] (rxn57782)